Causal activity model. Organism: Danio rerio.

1. activity of tmem184a [mutant phenotype: PMID 36117693]
   is causally upstream of or within regulation of angiogenesis [mutant phenotype: PMID 36117693]

Gene products: tmem184a

Model: regulation of angiogenesis enabled by tmem184a (D. rerio)